Pathway figure: Mechanism underlying the protective effect of HIF-1 in HI
Paper: PI3K/Akt and HIF-1 signaling pathway in hypoxia-ischemia. Zhen Zhang, et al. Mol Med Rep. 2018 Oct;18(4):3547-3554. PMC6131612, Figure 2

Caption: Mechanism underlying the protective effect of HIF-1 in HI. Blunt arrow represents inhibitory regulation, and pointed arrows represent stimulatory regulation. HIF1, hypoxia-induced factor 1; H-I, hypoxia-ischemia; FGF, fibroblast growth factor; VEGF, vascular endothelial growth factor; EPO, erythropoietin; GLUTs, glucose transporters; Cyt C, cytochrome C.
